Nucleoside transporter FUN26 (FUN26, YAL022C, UniProt P31381)

Organism: Saccharomyces cerevisiae S288C
Location: Membrane; Multi-pass membrane protein (Potential)
General function: Involved in nucleoside transmembrane transporter activity
Specific function: Has broad nucleoside selectivity (uridine, ademosine and cytidine) and most likely functions to transport nucleosides across intracellular membranes

Metabolites:
Cytidine; Adenosine; hydron

Gene Ontology:
Component: cell part; membrane
Function: substrate-specific transmembrane transporter activity; nucleobase, nucleoside, nucleotide and nucleic acid transmembrane transporter activity; nucleoside transmembrane transporter activity; transporter activity; transmembrane transporter activity
Process: transport; establishment of localization

References:
PMID 8458570, PMID 7731988, PMID 10827169, PMID 14562106, PMID 18407956